Activating transcription factor 2 (gene ATF2, UniProt A2VDL1, BMDBP02388, locus 2q35-q36)

Organism: Bos taurus
Type: enzyme
General function: Involved in DNA binding

Associated metabolites:
Zinc